MNXR163008: Oxidation of torasemide-M1 to M5 in hepatocytes

Reaction: hydroxy torasemide (MNXM1102062) + O2 (MNXM735438) = torasemide carboxylic acid (MNXM744922) + H2O (WATER)
Mass and charge balanced.
Compounds:
- hydroxy torasemide (MNXM1102062; chebi:155897), C16H20N4O4S, charge 0, SMILES CC(C)NC(=O)NS(=O)(=O)C1=C(NC2=CC(CO)=CC=C2)C=CN=C1
- O2 (MNXM735438; chebi:15379), O2, charge 0, SMILES O=O
- torasemide carboxylic acid (MNXM744922; chebi:155916), C16H18N4O5S, charge 0, SMILES CC(C)NC(=O)NS(=O)(=O)C1=C(NC2=CC(C(=O)O)=CC=C2)C=CN=C1
- H2O (WATER; mnx:WATER), H2O, charge 0, SMILES [H]O[H]

The same reaction in each source database:
- BiGG TMDM5hr (Oxidation of torasemide-M1 to M5 in hepatocytes): H2O H2O + H+ + Torasemide-M5 = O2 O2 + Torasemide-M1
